aliphatic glucosinolate biosynthesis, side chain elongation cycle

30 reactions in ModelSEED biochemistry, ordered through shared intermediates.

1. acetyl-CoA:5-methylthio-2-oxopentanoate C-acetyltransferase (thioester-hydrolysing, carboxymethyl-forming) (rxn14183): H2O + Acetyl-CoA + 2-Oxo-5-methylthiopentanoic acid <=> CoA + H+ + 2-(3'-Methylthio)propylmalate. EC 2.3.3.-, 2.3.3.17; dG'0 -8.1 +/- 0.4 kcal/mol (eQuilibrator)
2. unnamed reaction (rxn41769): 2-(3'-Methylthio)propylmalate <=> H2O + 2-[(2'-methylsulfanyl)propyl]maleate. dG'0 1.6 +/- 0.5 kcal/mol (eQuilibrator)
3. unnamed reaction (rxn43599): H2O + 2-[(2'-methylsulfanyl)propyl]maleate <=> 3-(3'-Methylthio)propylmalate. dG'0 0.2 +/- 0.5 kcal/mol (eQuilibrator)
4. unnamed reaction (rxn47128): NAD + 3-(3'-Methylthio)propylmalate <=> NADH + H+ + 3-carboxy-6-(methylsulfanyl)-2-oxohexanoate. dG'0 6.4 +/- 0.3 kcal/mol (eQuilibrator)
5. unnamed reaction (rxn44978): H+ + 3-carboxy-6-(methylsulfanyl)-2-oxohexanoate => CO2 + 2-Oxo-6-methylthiohexanoic acid
6. acetyl-CoA:6-methylthio-2-oxohexanoate C-acetyltransferase (thioester-hydrolysing, carboxymethyl-forming) (rxn14308): H2O + Acetyl-CoA + 2-Oxo-6-methylthiohexanoic acid <=> CoA + H+ + 2-(4'-Methylthio)butylmalate. EC 2.3.3.-; dG'0 -8.1 +/- 0.4 kcal/mol (eQuilibrator)
7. unnamed reaction (rxn47340): 2-(4'-Methylthio)butylmalate <=> H2O + 2-[(2'-methylsulfanyl)butyl]maleate. dG'0 1.6 +/- 0.5 kcal/mol (eQuilibrator)
8. unnamed reaction (rxn40883): H2O + 2-[(2'-methylsulfanyl)butyl]maleate <=> 3-(4'-Methylthio)butylmalate. dG'0 0.3 +/- 0.5 kcal/mol (eQuilibrator)
9. unnamed reaction (rxn45159): NAD + 3-(4'-Methylthio)butylmalate <=> NADH + H+ + 3-carboxy-7-(methylsulfanyl)-2-oxoheptanoate. dG'0 6.4 +/- 0.3 kcal/mol (eQuilibrator)
10. unnamed reaction (rxn41309): H+ + 3-carboxy-7-(methylsulfanyl)-2-oxoheptanoate => CO2 + 2-Oxo-7-methylthioheptanoic acid
11. acetyl-CoA:7-methylthio-2-oxoheptanoate C-acetyltransferase (thioester-hydrolysing, carboxymethyl-forming) (rxn14205): H2O + Acetyl-CoA + 2-Oxo-7-methylthioheptanoic acid <=> CoA + H+ + 2-(5'-Methylthio)pentylmalate. EC 2.3.3.-; dG'0 -8.1 +/- 0.4 kcal/mol (eQuilibrator)
12. unnamed reaction (rxn42706): 2-(5'-Methylthio)pentylmalate <=> H2O + 2-[(2'-methylsulfanyl)pentyl]maleate. dG'0 1.6 +/- 0.5 kcal/mol (eQuilibrator)
13. unnamed reaction (rxn40894): H2O + 2-[(2'-methylsulfanyl)pentyl]maleate <=> 3-(5'-Methylthio)pentylmalate. dG'0 0.3 +/- 0.5 kcal/mol (eQuilibrator)
14. unnamed reaction (rxn41999): NAD + 3-(5'-Methylthio)pentylmalate <=> NADH + H+ + 3-carboxy-8-(methylsulfanyl)-2-oxooctanoate. dG'0 6.4 +/- 0.3 kcal/mol (eQuilibrator)
15. unnamed reaction (rxn47369): H+ + 3-carboxy-8-(methylsulfanyl)-2-oxooctanoate => CO2 + 8-Methylthio-2-octanoic acid
16. acetyl-CoA:8-methylthio-2-oxooctanoate C-acetyltransferase (thioester-hydrolysing, carboxymethyl-forming) (rxn14347): H2O + Acetyl-CoA + 8-Methylthio-2-octanoic acid <=> CoA + H+ + 2-(6'-Methylthio)hexylmalate. EC 2.3.3.-; dG'0 -8.1 +/- 0.4 kcal/mol (eQuilibrator)
17. unnamed reaction (rxn44914): 2-(6'-Methylthio)hexylmalate <=> H2O + 2-[(2'-methylsulfanyl)hexyl]maleate. dG'0 1.6 +/- 0.5 kcal/mol (eQuilibrator)
18. unnamed reaction (rxn42463): H2O + 2-[(2'-methylsulfanyl)hexyl]maleate <=> 3-(6'-Methylthio)hexylmalate. dG'0 0.3 +/- 0.5 kcal/mol (eQuilibrator)
19. unnamed reaction (rxn44471): NAD + 3-(6'-Methylthio)hexylmalate <=> NADH + H+ + 3-carboxy-9-(methylsulfanyl)-2-oxononanoate. dG'0 6.4 +/- 0.3 kcal/mol (eQuilibrator)
20. unnamed reaction (rxn44269): H+ + 3-carboxy-9-(methylsulfanyl)-2-oxononanoate => CO2 + 9-Methylthio-2-nonanoic acid
21. acetyl-CoA:9-methylthio-2-oxononanoate C-acetyltransferase (thioester-hydrolysing, carboxymethyl-forming) (rxn14102): H2O + Acetyl-CoA + 9-Methylthio-2-nonanoic acid <=> CoA + H+ + 2-(7'-Methylthio)heptylmalate. EC 2.3.3.-; dG'0 -8.1 +/- 0.4 kcal/mol (eQuilibrator)
22. unnamed reaction (rxn44423): 2-(7'-Methylthio)heptylmalate <=> H2O + 2-[(2'-methylsulfanyl)heptyl]maleate. dG'0 1.6 +/- 0.5 kcal/mol (eQuilibrator)
23. unnamed reaction (rxn46125): H2O + 2-[(2'-methylsulfanyl)heptyl]maleate <=> 3-(7'-Methylthio)heptylmalate. dG'0 0.2 +/- 0.5 kcal/mol (eQuilibrator)
24. unnamed reaction (rxn41195): NAD + 3-(7'-Methylthio)heptylmalate <=> NADH + H+ + 3-carboxy-10-(methylsulfanyl)-2-oxodecanoate. dG'0 6.4 +/- 0.3 kcal/mol (eQuilibrator)
25. unnamed reaction (rxn47015): H+ + 3-carboxy-10-(methylsulfanyl)-2-oxodecanoate => CO2 + 10-Methylthio-2-decanoic acid
26. RXNQT-4349.c (rxn27073): 10-Methylthio-2-decanoic acid + Amino-Acids-20 <=> Hexahomomethionine + 2-Oxo-carboxylates. EC 2.6.1.-
27. RXNQT-4345.c (rxn27069): 2-Oxo-6-methylthiohexanoic acid + Amino-Acids-20 <=> Dihomomethionine + 2-Oxo-carboxylates. EC 2.6.1.-
28. RXNQT-4346.c (rxn27070): 2-Oxo-7-methylthioheptanoic acid + Amino-Acids-20 <=> Trihomomethionine + 2-Oxo-carboxylates. EC 2.6.1.-
29. RXNQT-4347.c (rxn27071): 8-Methylthio-2-octanoic acid + Amino-Acids-20 <=> Tetrahomomethionine + 2-Oxo-carboxylates. EC 2.6.1.-
30. RXNQT-4348.c (rxn27072): 9-Methylthio-2-nonanoic acid + Amino-Acids-20 <=> Pentahomomethionine + 2-Oxo-carboxylates. EC 2.6.1.-

Classes: Glucosinolate Biosynthesis; Nitrogen-Containing Glucoside Biosynthesis; Nitrogen-Containing Secondary Compound Biosynthesis; Secondary Metabolite Biosynthesis